One subsystem of Zymomonas mobilis ZM4 (BioModels BIOMD0000001088), a genome-scale metabolic model of Zymomonas mobilis: 36 reactions and 21 genes.
The model assigns no subsystems; reactions are grouped by the KEGG pathway of their KEGG reaction, so a group may be only a fragment of its pathway.

1. orotate phosphoribosyltransferase, EC 2.4.2.10
   5-Phospho-alpha-D-ribose 1-diphosphate; 5-Phosphoribosyl diphosphate; 5-Phosphoribosyl 1-pyrophosphate; PRPP + Orotate; Orotic acid; Uracil-6-carboxylic acid <-> Diphosphate; Diphosphoric acid; Pyrophosphate; Pyrophosphoric acid; PPi + Orotidine 5'-phosphate; Orotidylic acid  (cytoplasm)
   Genes: Q5NLS9

2. orotidine-5'-phosphate decarboxylase, EC 4.1.1.23
   H+;Hydron + Orotidine 5'-phosphate; Orotidylic acid -> CO2; Carbon dioxide + UMP; Uridylic acid; Uridine monophosphate; Uridine 5'-monophosphate; 5'Uridylic acid  (cytoplasm)
   Genes: Q5NPZ4

3. cytidylate kinase or uridylate kinase, EC 2.7.4.14, 2.7.4.22
   ATP; Adenosine 5'-triphosphate + UMP; Uridylic acid; Uridine monophosphate; Uridine 5'-monophosphate; 5'Uridylic acid <-> ADP; Adenosine 5'-diphosphate + UDP; Uridine 5'-diphosphate  (cytoplasm)
   Genes: Q5NLI9 or Q9X5E9

4. nucleoside diphosphokinase, EC 2.7.4.6
   ATP; Adenosine 5'-triphosphate + dCDP; 2'-Deoxycytidine diphosphate; 2'-Deoxycytidine 5'-diphosphate <-> ADP; Adenosine 5'-diphosphate + dCTP; Deoxycytidine 5'-triphosphate; Deoxycytidine triphosphate; 2'-Deoxycytidine 5'-triphosphate  (cytoplasm)

5. nucleoside diphosphokinase, EC 2.7.4.6
   ATP; Adenosine 5'-triphosphate + UDP; Uridine 5'-diphosphate <-> ADP; Adenosine 5'-diphosphate + UTP; Uridine 5'-triphosphate; Uridine triphosphate  (cytoplasm)

6. nucleoside diphosphokinase, EC 2.7.4.6
   ATP; Adenosine 5'-triphosphate + CDP; Cytidine 5'-diphosphate; Cytidine diphosphate <-> ADP; Adenosine 5'-diphosphate + CTP; Cytidine 5'-triphosphate; Cytidine triphosphate  (cytoplasm)

7. cytidylate kinase, EC 2.7.4.14, 2.7.4.25
   ATP; Adenosine 5'-triphosphate + CMP; Cytidine-5'-monophosphate; Cytidylic acid <-> ADP; Adenosine 5'-diphosphate + CDP; Cytidine 5'-diphosphate; Cytidine diphosphate  (cytoplasm)
   Genes: Q5NLI9

8. cytidylate kinase, EC 2.7.4.14, 2.7.4.25
   ATP; Adenosine 5'-triphosphate + dCMP; Deoxycytidylic acid; Deoxycytidine monophosphate; Deoxycytidylate; 2'-Deoxycytidine 5'-monophosphate <-> ADP; Adenosine 5'-diphosphate + dCDP; 2'-Deoxycytidine diphosphate; 2'-Deoxycytidine 5'-diphosphate  (cytoplasm)
   Genes: Q5NLI9

9. dTMP kinase, EC 2.7.4.9
   ATP; Adenosine 5'-triphosphate + dUMP; Deoxyuridylic acid; Deoxyuridine monophosphate; Deoxyuridine 5'-phosphate; 2'-Deoxyuridine 5'-phosphate <-> ADP; Adenosine 5'-diphosphate + dUDP; 2'-Deoxyuridine 5'-diphosphate  (cytoplasm)
   Genes: Q5NNJ6

10. dTMP kinase, EC 2.7.4.9
   ATP; Adenosine 5'-triphosphate + dTMP; Thymidine 5'-phosphate; Deoxythymidine 5'-phosphate; Thymidylic acid; 5'-Thymidylic acid; Thymidine monophosphate; Deoxythymidylic acid; Thymidylate <-> ADP; Adenosine 5'-diphosphate + dTDP; Deoxythymidine 5'-diphosphate  (cytoplasm)
   Genes: Q5NNJ6

11. nucleoside diphosphokinase, EC 2.7.4.6
   ATP; Adenosine 5'-triphosphate + dTDP; Deoxythymidine 5'-diphosphate <-> ADP; Adenosine 5'-diphosphate + dTTP; Deoxythymidine triphosphate; Deoxythymidine 5'-triphosphate; TTP  (cytoplasm)

12. nucleoside diphosphokinase, EC 2.7.4.6
   ATP; Adenosine 5'-triphosphate + H+;Hydron + 2'-Deoxy-5-hydroxymethylcytidine-5'-diphosphate <-> ADP; Adenosine 5'-diphosphate + 2'-Deoxy-5-hydroxymethylcytidine-5'-triphosphate  (cytoplasm)

13. nucleoside diphosphokinase, EC 2.7.4.6
   ATP; Adenosine 5'-triphosphate + dUDP; 2'-Deoxyuridine 5'-diphosphate <-> ADP; Adenosine 5'-diphosphate + dUTP; 2'-Deoxyuridine 5'-triphosphate  (cytoplasm)

14. uridine kinase, EC 2.7.1.48
   ATP; Adenosine 5'-triphosphate + Uridine <-> ADP; Adenosine 5'-diphosphate + H+;Hydron + UMP; Uridylic acid; Uridine monophosphate; Uridine 5'-monophosphate; 5'Uridylic acid  (cytoplasm)

15. dihydroorotase, EC 3.5.2.3
   H+;Hydron + N-Carbamoyl-L-aspartate <-> H2O;Water + (S)-Dihydroorotate; (S)-4,5-Dihydroorotate; L-Dihydroorotate; L-Dihydroorotic acid; Dihydro-L-orotic acid  (cytoplasm)
   Genes: Q5NPE4 or Q5NLU7

16. carbamoyl-phosphate synthase  large AND small subunit, EC 6.3.5.5
   H2O;Water + 2 ATP; Adenosine 5'-triphosphate + L-Glutamine; L-2-Aminoglutaramic acid + HCO3-; Bicarbonate; Hydrogen carbonate; Acid carbonate -> 2 ADP; Adenosine 5'-diphosphate + Orthophosphate; Phosphate; Phosphoric acid; Orthophosphoric acid + L-Glutamate; L-Glutamic acid; L-Glutaminic acid; Glutamate + 2 H+;Hydron + Carbamoyl phosphate  (cytoplasm)
   Genes: ZMO1617 and O50235

17. purine-nucleoside phosphorylase or pyrimidine-nucleoside phosphorylase or uridine phosphorylase or thymidine phosphorylase, EC 2.4.2.1, 2.4.2.2, 2.4.2.3, 2.4.2.4
   Orthophosphate; Phosphate; Phosphoric acid; Orthophosphoric acid + H+;Hydron + Deoxyuridine; 2-Deoxyuridine; 2'-Deoxyuridine <-> Uracil + 2-Deoxy-D-ribose 1-phosphate; 2-Deoxy-alpha-D-ribose 1-phosphate  (cytoplasm)

18. cytidine deaminase, EC 3.5.4.5
   H2O;Water + H+;Hydron + Cytidine -> Ammonia; NH3 + Uridine  (cytoplasm)
   Genes: Q5NP72

19. CTP synthase, EC 6.3.4.2
   ATP; Adenosine 5'-triphosphate + Ammonia; NH3 + UTP; Uridine 5'-triphosphate; Uridine triphosphate -> ADP; Adenosine 5'-diphosphate + Orthophosphate; Phosphate; Phosphoric acid; Orthophosphoric acid + CTP; Cytidine 5'-triphosphate; Cytidine triphosphate + 2 H+;Hydron  (cytoplasm)
   Genes: Q5NQB9

20. dCTP deaminase, EC 3.5.4.13
   H2O;Water + CTP; Cytidine 5'-triphosphate; Cytidine triphosphate + H+;Hydron -> Ammonia; NH3 + UTP; Uridine 5'-triphosphate; Uridine triphosphate  (cytoplasm)
   Genes: Q5NP73

21. CTP synthase, EC 6.3.4.2
   H2O;Water + ATP; Adenosine 5'-triphosphate + L-Glutamine; L-2-Aminoglutaramic acid + UTP; Uridine 5'-triphosphate; Uridine triphosphate -> ADP; Adenosine 5'-diphosphate + Orthophosphate; Phosphate; Phosphoric acid; Orthophosphoric acid + L-Glutamate; L-Glutamic acid; L-Glutaminic acid; Glutamate + CTP; Cytidine 5'-triphosphate; Cytidine triphosphate + 2 H+;Hydron  (cytoplasm)
   Genes: Q5NQB9

22. cytidine deaminase, EC 3.5.4.5
   H2O;Water + H+;Hydron + Deoxycytidine; 2'-Deoxycytidine -> Ammonia; NH3 + Deoxyuridine; 2-Deoxyuridine; 2'-Deoxyuridine  (cytoplasm)
   Genes: Q5NP72

23. thymidine kinase, EC 2.7.1.21
   ATP; Adenosine 5'-triphosphate + Deoxyuridine; 2-Deoxyuridine; 2'-Deoxyuridine -> ADP; Adenosine 5'-diphosphate + H+;Hydron + dUMP; Deoxyuridylic acid; Deoxyuridine monophosphate; Deoxyuridine 5'-phosphate; 2'-Deoxyuridine 5'-phosphate  (cytoplasm)
   Genes: Q5NQ29

24. thioredoxin reductase (NADPH), EC 1.8.1.9
   NADPH; TPNH; Reduced nicotinamide adenine dinucleotide phosphate + H+;Hydron + Thioredoxin disulfide; Oxidized thioredoxin; Thioredoxin sulfide -> NADP+; NADP; Nicotinamide adenine dinucleotide phosphate; beta-Nicotinamide adenine dinucleotide phosphate; TPN; Triphosphopyridine nucleotide; beta-NADP+ + Thioredoxin; Reduced thioredoxin  (cytoplasm)
   Genes: H2VFN3

25. ribonucleoside-diphosphate reductase alpha AND beta chain, EC 1.17.4.1
   CDP; Cytidine 5'-diphosphate; Cytidine diphosphate + Thioredoxin; Reduced thioredoxin -> H2O;Water + Thioredoxin disulfide; Oxidized thioredoxin; Thioredoxin sulfide + dCDP; 2'-Deoxycytidine diphosphate; 2'-Deoxycytidine 5'-diphosphate  (cytoplasm)
   Genes: Q5NQD8 and Q5NNP7

26. nucleoside-triphosphate pyrophosphatase or dUTP pyrophosphatase, EC 3.6.1.19, 3.6.1.23
   H2O;Water + dUTP; 2'-Deoxyuridine 5'-triphosphate -> Diphosphate; Diphosphoric acid; Pyrophosphate; Pyrophosphoric acid; PPi + H+;Hydron + dUMP; Deoxyuridylic acid; Deoxyuridine monophosphate; Deoxyuridine 5'-phosphate; 2'-Deoxyuridine 5'-phosphate  (cytoplasm)
   Genes: Q5NNJ1 or Q9X3X5

27. deoxycytidine triphosphate deaminase, EC 3.5.4.13
   H2O;Water + H+;Hydron + dCTP; Deoxycytidine 5'-triphosphate; Deoxycytidine triphosphate; 2'-Deoxycytidine 5'-triphosphate -> Ammonia; NH3 + dUTP; 2'-Deoxyuridine 5'-triphosphate  (cytoplasm)
   Genes: Q5NP73

28. thymidylate synthase, EC 2.1.1.45
   5,10-Methylenetetrahydrofolate; (6R)-5,10-Methylenetetrahydrofolate; 5,10-Methylene-THF + dUMP; Deoxyuridylic acid; Deoxyuridine monophosphate; Deoxyuridine 5'-phosphate; 2'-Deoxyuridine 5'-phosphate -> dTMP; Thymidine 5'-phosphate; Deoxythymidine 5'-phosphate; Thymidylic acid; 5'-Thymidylic acid; Thymidine monophosphate; Deoxythymidylic acid; Thymidylate + Dihydrofolate; Dihydrofolic acid; 7,8-Dihydrofolate; 7,8-Dihydrofolic acid; 7,8-Dihydropteroylglutamate  (cytoplasm)
   Genes: Q9Z671

29. 5'-nucleotidase, EC 3.1.3.5
   H2O;Water + dTMP; Thymidine 5'-phosphate; Deoxythymidine 5'-phosphate; Thymidylic acid; 5'-Thymidylic acid; Thymidine monophosphate; Deoxythymidylic acid; Thymidylate -> Orthophosphate; Phosphate; Phosphoric acid; Orthophosphoric acid + Thymidine; Deoxythymidine  (cytoplasm)
   Genes: Q5NNV1

30. thymidine kinase, EC 2.7.1.21
   ATP; Adenosine 5'-triphosphate + Thymidine; Deoxythymidine -> ADP; Adenosine 5'-diphosphate + H+;Hydron + dTMP; Thymidine 5'-phosphate; Deoxythymidine 5'-phosphate; Thymidylic acid; 5'-Thymidylic acid; Thymidine monophosphate; Deoxythymidylic acid; Thymidylate  (cytoplasm)
   Genes: Q5NQ29

31. 5'-nucleotidase, EC 3.1.3.5
   H2O;Water + dUMP; Deoxyuridylic acid; Deoxyuridine monophosphate; Deoxyuridine 5'-phosphate; 2'-Deoxyuridine 5'-phosphate -> Orthophosphate; Phosphate; Phosphoric acid; Orthophosphoric acid + Deoxyuridine; 2-Deoxyuridine; 2'-Deoxyuridine  (cytoplasm)
   Genes: Q5NNV1

32. 5'-nucleotidase, EC 3.1.3.5
   H2O;Water + UMP; Uridylic acid; Uridine monophosphate; Uridine 5'-monophosphate; 5'Uridylic acid -> Orthophosphate; Phosphate; Phosphoric acid; Orthophosphoric acid + Uridine  (cytoplasm)
   Genes: Q5NNV1

33. 5'-nucleotidase, EC 3.1.3.5
   H2O;Water + CMP; Cytidine-5'-monophosphate; Cytidylic acid -> Orthophosphate; Phosphate; Phosphoric acid; Orthophosphoric acid + Cytidine  (cytoplasm)
   Genes: Q5NNV1

34. 5'-nucleotidase, EC 3.1.3.5
   H2O;Water + dCMP; Deoxycytidylic acid; Deoxycytidine monophosphate; Deoxycytidylate; 2'-Deoxycytidine 5'-monophosphate -> Orthophosphate; Phosphate; Phosphoric acid; Orthophosphoric acid + Deoxycytidine; 2'-Deoxycytidine  (cytoplasm)
   Genes: Q5NNV1

35. ribonucleoside-diphosphate reductase alpha AND beta chain, EC 1.17.4.1
   UDP; Uridine 5'-diphosphate + Thioredoxin; Reduced thioredoxin -> H2O;Water + Thioredoxin disulfide; Oxidized thioredoxin; Thioredoxin sulfide + dUDP; 2'-Deoxyuridine 5'-diphosphate  (cytoplasm)
   Genes: Q5NQD8 and Q5NNP7

36. aspartate carbamoyltransferase catalytic subunit, EC 2.1.3.2
   L-Aspartate; L-Aspartic acid; 2-Aminosuccinic acid; L-Asp + Carbamoyl phosphate -> Orthophosphate; Phosphate; Phosphoric acid; Orthophosphoric acid + H+;Hydron + N-Carbamoyl-L-aspartate  (cytoplasm)
   Genes: Q5NPE5

Subsystem: Pyrimidine metabolism